Puchalka2008 - Genome-scale metabolic network of Pseudomonas putida (iJP815) (BioModels MODEL1507180044): Transport reactions
Organism: Pseudomonas putida
78 reactions and 176 genes.

reaction | equation | compartment | EC | gene rule | PMID
RR08704: DSERt2r | H+ [extra_organism] + D-Serine [extra_organism] <=> H+ [cytosol] + D-Serine [cytosol] | several | - | PP4840 | -
RR08847: L-tyrosine reversible transport via proton symport | H+ [extra_organism] + L-Tyrosine [extra_organism] <=> H+ [cytosol] + L-Tyrosine [cytosol] | several | - | PP0927 or PP4495 | -
RR08763: AKGt2r | 2-Oxoglutarate [extra_organism] + H+ [extra_organism] <=> 2-Oxoglutarate [cytosol] + H+ [cytosol] | several | - | PP1400 or PP1378 or PP4461 | -
RR08819: PTRCt2r | H+ [extra_organism] + Putrescine [extra_organism] <=> H+ [cytosol] + Putrescine [cytosol] | several | - | PP2586 or PP1229 or PP2802 | -
RR08622: D-galactarte transport via proton symport, reversible | H+ [extra_organism] + D-Galactarate [extra_organism] <=> H+ [cytosol] + D-Galactarate [cytosol] | several | - | PP3600 | -
RR08821: PROt2r | H+ [extra_organism] + L-Proline [extra_organism] <=> H+ [cytosol] + L-Proline [cytosol] | several | - | PP2411 or PP4433 | -
RR08593: ATP synthase (four protons for one ATP) | ADP [cytosol] + Orthophosphate [cytosol] + 4 H+ [extra_organism] <=> H2O [cytosol] + ATP [cytosol] + 3 H+ [cytosol] | several | - | PP5419 and PP5413 and PP5412 and PP5416 and PP5415 and PP5414 and PP5417 | -
RR08672: CO2 transporter via diffusion | CO2 [extra_organism] <=> CO2 [cytosol] | several | - | - | -
RR08812: phosphate reversible transport via symport | Orthophosphate [extra_organism] + H+ [extra_organism] <=> Orthophosphate [cytosol] + H+ [cytosol] | several | - | PP1373 or PP4103 | -
RR08638: Glycine betaine transport via proton symport, reversible | H+ [extra_organism] + Betaine [extra_organism] <=> H+ [cytosol] + Betaine [cytosol] | several | - | PP2411 or PP4433 | -
RR08772: D-lactate transport via proton symport | H+ [extra_organism] + (R)-Lactate [extra_organism] <=> H+ [cytosol] + (R)-Lactate [cytosol] | several | - | PP4735 | -
RR08636: URAt2r | H+ [extra_organism] + Uracil [extra_organism] <=> H+ [cytosol] + Uracil [cytosol] | several | - | (PP0827 and PP0824 and PP0826 and PP0825) or PP0745 or (PP5326 and PP5328 and PP5327 and PP5329) | -
RR08776: L-LACt2r | H+ [extra_organism] + (S)-Lactate [extra_organism] <=> H+ [cytosol] + (S)-Lactate [cytosol] | several | - | PP4735 | -
RR08678: NH3t | NH4+ [extra_organism] <=> NH4+ [cytosol] | several | - | PP5233 | -
RR08739: glycerol transport via channel | Glycerol [cytosol] <=> Glycerol [extra_organism] | several | - | PP1076 | -
RR10070: ethanol transport in/out via diffusion | Ethanol [extra_organism] <=> Ethanol [cytosol] | several | - | - | -
RR08624: D-glucarate transport via proton symport, reversible | H+ [extra_organism] + D-Glucarate [extra_organism] <=> H+ [cytosol] + D-Glucarate [cytosol] | several | - | PP3600 | -
RR08720: GALCTNt2r | H+ [extra_organism] + D-Galactonate [extra_organism] <=> H+ [cytosol] + D-Galactonate [cytosol] | several | - | PP3600 | -
RR08702: D-alanine transport via proton symport | H+ [extra_organism] + D-Alanine [extra_organism] <=> H+ [cytosol] + D-Alanine [cytosol] | several | - | PP4840 | -
RR08706: glycine reversible transport via proton symport | Glycine [extra_organism] + H+ [extra_organism] <=> Glycine [cytosol] + H+ [cytosol] | several | - | PP4840 | -
RR09735: Benzoate transport in via proton symport | H+ [extra_organism] + Benzoate [extra_organism] <=> H+ [cytosol] + Benzoate [cytosol] | several | - | PP3165 | -
RR08841: THRt2r | H+ [extra_organism] + L-Threonine [extra_organism] <=> H+ [cytosol] + L-Threonine [cytosol] | several | - | PP3589 | -
RR08868: CHLt2r | H+ [extra_organism] + Choline [extra_organism] <=> H+ [cytosol] + Choline [cytosol] | several | - | PP0229 or PP2692 or PP3957 or PP3628 or PP5061 or PP5374 | -
RR08670: O2t | Oxygen [extra_organism] <=> Oxygen [cytosol] | several | - | - | -
RR08843: L-tryptophan reversible transport via proton symport | L-Tryptophan [extra_organism] + H+ [extra_organism] <=> L-Tryptophan [cytosol] + H+ [cytosol] | several | - | PP0927 or PP4495 | -
RR08634: ALAt2r | L-Alanine [extra_organism] + H+ [extra_organism] <=> L-Alanine [cytosol] + H+ [cytosol] | several | - | PP4840 | -
RR08674: H2O transport via diffusion | H2O [extra_organism] <=> H2O [cytosol] | several | - | - | -
RR09743: Beta-alanine reversible transport via proton symport | H+ [extra_organism] + beta-Alanine [extra_organism] <=> H+ [cytosol] + beta-Alanine [cytosol] | several | - | PP4840 | -
RR08685: PHEt2r | L-Phenylalanine [extra_organism] + H+ [extra_organism] <=> L-Phenylalanine [cytosol] + H+ [cytosol] | several | - | PP0927 or PP4495 | -
RR08734: ABUTt2 | H+ [extra_organism] + 4-Aminobutanoate [extra_organism] <=> H+ [cytosol] + 4-Aminobutanoate [cytosol] | several | - | PP4106 or PP2911 or PP2543 or PP0284 | -
RR08834: SERt2r | L-Serine [extra_organism] + H+ [extra_organism] <=> L-Serine [cytosol] + H+ [cytosol] | several | - | PP3589 | -
IR08752: ornithine transport via ABC system | H2O [cytosol] + ATP [cytosol] + L-Ornithine [extra_organism] => ADP [cytosol] + Orthophosphate [cytosol] + L-Ornithine [cytosol] + H+ [cytosol] | several | - | PP4486 and PP4485 and PP4484 and PP4483 | -
IR08767: ILEabc | H2O [cytosol] + ATP [cytosol] + L-Isoleucine [extra_organism] => ADP [cytosol] + Orthophosphate [cytosol] + H+ [cytosol] + L-Isoleucine [cytosol] | several | - | (PP1141 and PP1140 and PP1139 and PP1138 and PP1137) or (PP2749 and PP2753 and PP2750 and PP2748) or (PP4866 and PP4863 and PP4867 and PP4865 and PP4864) or (PP0619 and PP0617 and PP0616 and PP0618 and PP0615) or (PP2769 and PP2767 and PP2768) | -
IR08789: L-methionine transport via ABC system | H2O [cytosol] + ATP [cytosol] + L-Methionine [extra_organism] => ADP [cytosol] + Orthophosphate [cytosol] + L-Methionine [cytosol] + H+ [cytosol] | several | - | - | -
IR08596: CYTBO3 | Oxygen [cytosol] + 5 H+ [cytosol] + 2 Ubiquinol-8 [cytosol] => 2 H2O [cytosol] + 2 Ubiquinone-8 [cytosol] + 5 H+ [extra_organism] | several | - | (PP1319 and PP1317 and PP1318) or (PP0104 and PP0103 and PP0110 and PP0105 and PP0109 and PP0106) or (PP0814 and PP0813 and PP0812 and PP0815 and PP0816) or (PP4252 and PP4255 and PP4256 and PP4257 and PP4251 and PP4250 and PP4253 and PP4258) or (PP4650 and PP4651) | -
IR08711: Malate transport via proton symport (2 H) | 2 H+ [extra_organism] + (S)-Malate [extra_organism] => 2 H+ [cytosol] + (S)-Malate [cytosol] | several | - | PP2255 or PP2056 or PP1188 | -
IR08746: ASPabc | H2O [cytosol] + ATP [cytosol] + L-Aspartate [extra_organism] => ADP [cytosol] + Orthophosphate [cytosol] + L-Aspartate [cytosol] + H+ [cytosol] | several | - | PP1070 and PP1069 and PP1071 and PP1068 | -
IR08755: L-lysine transport via ABC system | H2O [cytosol] + ATP [cytosol] + L-Lysine [extra_organism] => ADP [cytosol] + Orthophosphate [cytosol] + L-Lysine [cytosol] + H+ [cytosol] | several | - | PP4486 and PP4485 and PP4484 and PP4483 | -
IR08754: L-histidine transport via ABC system | H2O [cytosol] + ATP [cytosol] + L-Histidine [extra_organism] => ADP [cytosol] + Orthophosphate [cytosol] + H+ [cytosol] + L-Histidine [cytosol] | several | - | PP4486 and PP4485 and PP4484 and PP4483 | -
IR08771: LEUabc | H2O [cytosol] + ATP [cytosol] + L-Leucine [extra_organism] => ADP [cytosol] + Orthophosphate [cytosol] + H+ [cytosol] + L-Leucine [cytosol] | several | - | (PP1141 and PP1140 and PP1139 and PP1138 and PP1137) or (PP2749 and PP2753 and PP2750 and PP2748) or (PP4866 and PP4863 and PP4867 and PP4865 and PP4864) or (PP0619 and PP0617 and PP0616 and PP0618 and PP0615) or (PP2769 and PP2767 and PP2768) | -
IR08659: L-asparagine transport via ABC system | H2O [cytosol] + ATP [cytosol] + L-Asparagine [extra_organism] => ADP [cytosol] + Orthophosphate [cytosol] + H+ [cytosol] + L-Asparagine [cytosol] | several | - | - | -
IR08738: L-glutamine transport via ABC system | H2O [cytosol] + ATP [cytosol] + L-Glutamine [extra_organism] => ADP [cytosol] + Orthophosphate [cytosol] + L-Glutamine [cytosol] + H+ [cytosol] | several | - | - | -
IR08840: taurine transport via ABC system | H2O [cytosol] + ATP [cytosol] + Taurine [extra_organism] => ADP [cytosol] + Orthophosphate [cytosol] + H+ [cytosol] + Taurine [cytosol] | several | - | PP0233 and PP0232 and PP0231 | -
IR09739: Acetate transport via sodium symport | Acetate [extra_organism] + Sodium [extra_organism] => Acetate [cytosol] + Sodium [cytosol] | several | - | PP1743 or PP2797 | -
IR08753: ARGabc | H2O [cytosol] + ATP [cytosol] + L-Arginine [extra_organism] => ADP [cytosol] + Orthophosphate [cytosol] + L-Arginine [cytosol] + H+ [cytosol] | several | - | PP4486 and PP4485 and PP4484 and PP4483 | -
IR08699: cytosine transport in via proton symport | H+ [extra_organism] + Cytosine [extra_organism] => H+ [cytosol] + Cytosine [cytosol] | several | - | PP3187 | -
IR08710: Fumarate transport via proton symport (2 H) | 2 H+ [extra_organism] + Fumarate [extra_organism] => 2 H+ [cytosol] + Fumarate [cytosol] | several | - | PP2255 or PP2056 or PP1188 | -
IR08640: choline transport via ABC system | H2O [cytosol] + ATP [cytosol] + Choline [extra_organism] => ADP [cytosol] + Orthophosphate [cytosol] + H+ [cytosol] + Choline [cytosol] | several | - | (PP0296 and PP0295 and PP0294) or (PP2775 and PP2774) or PP3559 or (PP0869 and PP0870 and PP0871 and PP0868) | -
IR08712: SUCCt2_2 | Succinate [extra_organism] + 2 H+ [extra_organism] => Succinate [cytosol] + 2 H+ [cytosol] | several | - | PP2255 or PP2056 or PP1188 | -
IR09733: Nitrate ABC transport | H2O [cytosol] + ATP [cytosol] + Nitrate [extra_organism] => ADP [cytosol] + Orthophosphate [cytosol] + H+ [cytosol] + Nitrate [cytosol] | several | - | PP0207 | -
IR08829: D-fructose transport via PEP:Pyr PTS | Phosphoenolpyruvate [cytosol] + D-Fructose [extra_organism] => Pyruvate [cytosol] + D-Fructose 1-phosphate [cytosol] | several | - | PP0795 | -
IR10115: PQQH2 dehydrogenase (ubiquinone-8 & 3.5 protons) | 7 H+ [cytosol] + 2 PQQH2 [cytosol] + 2 Ubiquinone-8 [cytosol] => 2 PQQ [cytosol] + 2 Ubiquinol-8 [cytosol] + 7 H+ [extra_organism] | several | - | - | -
IR08831: PROt4 | L-Proline [extra_organism] + Sodium [extra_organism] => L-Proline [cytosol] + Sodium [cytosol] | several | - | PP4946 | -
IR09306: Gluconate dehydrogenase (membrane) | NADP+ [cytosol] + D-Gluconic acid [extra_organism] => NADPH [cytosol] + H+ [cytosol] + 2-Dehydro-D-gluconate [extra_organism] | several | - | PP3382 and PP3384 and PP3383 | -
IR09593: 2-Dehydro-D-gluconate transport via proton symport | H+ [extra_organism] + 2-Dehydro-D-gluconate [extra_organism] => H+ [cytosol] + 2-Dehydro-D-gluconate [cytosol] | several | - | PP3377 | -
IR08708: SULabc | H2O [cytosol] + ATP [cytosol] + Sulfate [extra_organism] => ADP [cytosol] + Orthophosphate [cytosol] + Sulfate [cytosol] + H+ [cytosol] | several | - | PP0239 and PP0240 and PP0237 | -
IR08872: RIBabc | H2O [cytosol] + ATP [cytosol] + D-Ribose [extra_organism] => ADP [cytosol] + Orthophosphate [cytosol] + H+ [cytosol] + D-Ribose [cytosol] | several | - | PP2456 and PP2459 and PP2455 and PP2454 | -
IR09740: Glycolate transport via sodium symport | Glycolate [extra_organism] + Sodium [extra_organism] => Glycolate [cytosol] + Sodium [cytosol] | several | - | PP1743 or PP2797 | -
IR09304: Glucose dehydrogenase (membrane) | NADP+ [cytosol] + D-Glucose [extra_organism] => NADPH [cytosol] + H+ [cytosol] + 1,5-Gluconolactone [extra_organism] | several | - | PP1444 | -
IR08641: GLYBabc | H2O [cytosol] + ATP [cytosol] + Betaine [extra_organism] => ADP [cytosol] + Orthophosphate [cytosol] + H+ [cytosol] + Betaine [cytosol] | several | - | (PP0296 and PP0295 and PP0294) or (PP2775 and PP2774) or PP3559 or (PP0869 and PP0870 and PP0871 and PP0868) | -
IR09592: Glucose ABC transport | H2O [cytosol] + ATP [cytosol] + D-Glucose [extra_organism] => ADP [cytosol] + Orthophosphate [cytosol] + D-Glucose [cytosol] + H+ [cytosol] | several | - | PP1018 and PP1016 and PP1017 | -
IR08663: CYSabc | H2O [cytosol] + ATP [cytosol] + L-Cysteine [extra_organism] => ADP [cytosol] + Orthophosphate [cytosol] + H+ [cytosol] + L-Cysteine [cytosol] | several | - | PP0226 and PP0227 and PP0225 | -
IR08758: D-gluconate transport via proton symport, reversible | H+ [extra_organism] + D-Gluconic acid [extra_organism] => H+ [cytosol] + D-Gluconic acid [cytosol] | several | - | PP3417 or PP0652 | -
IR08605: NADH6 | 2 NADH [cytosol] + 9 H+ [cytosol] + 2 Ubiquinone-8 [cytosol] => 2 NAD+ [cytosol] + 2 Ubiquinol-8 [cytosol] + 7 H+ [extra_organism] | several | - | PP4124 and PP4121 and PP4127 and PP4123 and PP4129 and PP4119 and PP4128 and PP4126 and PP4130 and PP4120 and PP4125 and PP4131 and PP4122 | -
IR08816: SPMDabc | H2O [cytosol] + ATP [cytosol] + Spermidine [extra_organism] => ADP [cytosol] + Orthophosphate [cytosol] + H+ [cytosol] + Spermidine [cytosol] | several | - | PP3845 or (PP0414 and PP0412 and PP0411 and PP0413) or PP5341 or (PP5181 and PP5177 and PP5178 and PP5180 and PP5179) | -
IR09886: Power prod ecoli | 455608 H2O [cytosol] + 455608 ATP [cytosol] + 10000 Biomass [cytosol] => 455608 ADP [cytosol] + 455608 Orthophosphate [cytosol] + 455608 H+ [cytosol] + 10000 Biomass [extra_organism] | several | - | - | -
IR08824: phosphate transport via ABC system | H2O [cytosol] + ATP [cytosol] + Orthophosphate [extra_organism] => ADP [cytosol] + 2 Orthophosphate [cytosol] + H+ [cytosol] | several | - | PP3845 or (PP0414 and PP0412 and PP0411 and PP0413) or PP5341 or (PP5181 and PP5177 and PP5178 and PP5180 and PP5179) | -
IR08815: putrescine transport via ABC system | H2O [cytosol] + ATP [cytosol] + Putrescine [extra_organism] => ADP [cytosol] + Orthophosphate [cytosol] + H+ [cytosol] + Putrescine [cytosol] | several | - | PP3845 or (PP0414 and PP0412 and PP0411 and PP0413) or PP5341 or (PP5181 and PP5177 and PP5178 and PP5180 and PP5179) | -
IR08833: thiosulfate transport via ABC system | H2O [cytosol] + ATP [cytosol] + Thiosulfate [extra_organism] => ADP [cytosol] + Orthophosphate [cytosol] + H+ [cytosol] + Thiosulfate [cytosol] | several | - | PP5170 and PP5168 and PP5169 and PP5171 | -
IR08799: sodium proton antiporter (H:NA is 1.5) | 2 Sodium [cytosol] + 3 H+ [extra_organism] => 3 H+ [cytosol] + 2 Sodium [extra_organism] | several | - | PP4031 | -
IR09737: L-glutamate transport via proton symport (2H) | L-Glutamate [extra_organism] + 2 H+ [extra_organism] => L-Glutamate [cytosol] + 2 H+ [cytosol] | several | - | PP0137 | -
IR08798: NAt3_2 | Sodium [cytosol] + 2 H+ [extra_organism] => 2 H+ [cytosol] + Sodium [extra_organism] | several | - | PP1132 or PP3958 | -
IR08747: GLUabc | H2O [cytosol] + ATP [cytosol] + L-Glutamate [extra_organism] => ADP [cytosol] + Orthophosphate [cytosol] + L-Glutamate [cytosol] + H+ [cytosol] | several | - | PP1070 and PP1069 and PP1071 and PP1068 | -
IR08770: VALabc | H2O [cytosol] + ATP [cytosol] + L-Valine [extra_organism] => ADP [cytosol] + Orthophosphate [cytosol] + H+ [cytosol] + L-Valine [cytosol] | several | - | (PP1141 and PP1140 and PP1139 and PP1138 and PP1137) or (PP2749 and PP2753 and PP2750 and PP2748) or (PP4866 and PP4863 and PP4867 and PP4865 and PP4864) or (PP0619 and PP0617 and PP0616 and PP0618 and PP0615) or (PP2769 and PP2767 and PP2768) | -
IR08823: L-proline transport via ABC system | H2O [cytosol] + ATP [cytosol] + L-Proline [extra_organism] => ADP [cytosol] + Orthophosphate [cytosol] + H+ [cytosol] + L-Proline [cytosol] | several | - | (PP0296 and PP0295 and PP0294) or (PP2775 and PP2774) or PP3559 or (PP0869 and PP0870 and PP0871 and PP0868) | -
IR08709: Aspartate transport via proton symport (2 H) | L-Aspartate [extra_organism] + 2 H+ [extra_organism] => L-Aspartate [cytosol] + 2 H+ [cytosol] | several | - | PP0137 | -
RR09741: Potassium - proton antiport | Potassium [cytosol] + H+ [extra_organism] <=> H+ [cytosol] + Potassium [extra_organism] | several | - | PP5246 | -
IR08762: Potassium ABC transporter | H2O [cytosol] + ATP [cytosol] + Potassium [extra_organism] => ADP [cytosol] + Orthophosphate [cytosol] + H+ [cytosol] + Potassium [cytosol] | several | - | PP4161 and PP4159 | -

Genes: PP4840, PP0927, PP4495, PP1400, PP1378, PP4461, PP2586, PP1229, PP2802, PP3600, PP2411, PP4433, PP5419, PP5413, PP5412, PP5416, PP5415, PP5414, PP5417, PP1373, PP4103, PP4735, PP0827, PP0824, PP0826, PP0825, PP0745, PP5326, PP5328, PP5327, PP5329, PP5233, PP1076, PP5246, PP3165, PP3589, PP0229, PP2692, PP3957, PP3628, PP5061, PP5374, PP4106, PP2911, PP2543, PP0284, PP4486, PP4485, PP4484, PP4483, PP4161, PP4159, PP1141, PP1140, PP1139, PP1138, PP1137, PP2749, PP2753, PP2750, PP2748, PP4866, PP4863, PP4867, PP4865, PP4864, PP0619, PP0617, PP0616, PP0618, PP0615, PP2769, PP2767, PP2768, PP1319, PP1317, PP1318, PP0104, PP0103, PP0110, PP0105, PP0109, PP0106, PP0814, PP0813, PP0812, PP0815, PP0816, PP4252, PP4255, PP4256, PP4257, PP4251, PP4250, PP4253, PP4258, PP4650, PP4651, PP2255, PP2056, PP1188, PP1070, PP1069, PP1071, PP1068, PP0233, PP0232, PP0231, PP1743, PP2797, PP3187, PP0296, PP0295, PP0294, PP2775, PP2774, PP3559, PP0869, PP0870, PP0871, PP0868, PP0207, PP0795, PP3377, PP4946, PP3382, PP3384, PP3383, PP0239, PP0240, PP0237, PP2456, PP2459, PP2455, PP2454, PP1444, PP1018, PP1016, PP1017, PP0226, PP0227, PP0225, PP3417, PP0652, PP4124, PP4121, PP4127, PP4123, PP4129, PP4119, PP4128, PP4126, PP4130, PP4120, PP4125, PP4131, PP4122, PP3845, PP0414, PP0412, PP0411, PP0413, PP5341, PP5181, PP5177, PP5178, PP5180, PP5179, PP5170, PP5168, PP5169, PP5171, PP4031, PP0137, PP1132, PP3958